Phosphatidylcholine metabolism

Organism: Cryptosporidium hominis TU502
Source: Library of Apicomplexan Metabolic Pathways (LAMP)

Phospholipids are crucial components of the cell membrane bilayers. Most of these phospholipids are composed of a diglyceride (diacylglycerol) moiety, a phosphate group and a simple organic molecule such as choline, serine or ethanolamine. The anionic phosphate groups and polar groups such as choline form the hydrophilic heads and the fatty acid chains in diacylglycerol form the hydrophobic tails in the membrane bilayer. A phospholipid with choline as simple organic molecule is phosphatidylcholine and it is also known as lecithin.
The apicomplexan parasites, Plasmodium falciparum and Toxoplasma gondii can de novo synthesise phospholipids such as phosphatidylcholine and phosphatidylethanolamine from choline and ethanolamine respectively [1, 2]. The analysis of the Cryptosporidium genomes showed that they can also de novo synthesise phosphatidylcholine from choline. They also possess the enzymes which catalyse the metabolism of the phospholipids. In contrast to T. gondii phosphatidylcholine metabolism pathway, Cryptosporidium species do not possess the abilities to synthesise choline phosphate from O-phosphoethanolamine and betaine from choline.

Sources and fates of metabolites:
- substrate Choline, from Host
- product Phosphatidylcholine, used in Phosphatidylethanolamine and phosphatidylserine metabolism
- substrate S-adenosylmethionine, from Methionine metabolism
- product S-adenosylhomocysteine, used in Methionine metabolism
- substrate 1,2-Diacylglycerol, from Phosphatidylethanolamine and phosphatidylserine metabolism, Inositol phosphate metabolism
- product sn-glycerol-3P, used in Phosphatidylethanolamine and phosphatidylserine metabolism

Enzymes:
- Choline kinase; EC Number: 2.7.1.32; Gene id: Chro.30240
- Choline-phosphate cytidylyltransferase; EC Number: 2.7.7.15; Gene id: Chro.80135
- Diacylglycerol choline phosphotransferase; EC Number: 2.7.8.2; Gene id: Chro.40053
- Diacylglycerol choline phosphotransferase; EC Number: 2.7.8.2; Gene id: Chro.40314
- Phospholipase A2; EC Number: 3.1.1.4; Gene id: Chro.20432
- Phospholipase A2; EC Number: 3.1.1.4; Gene id: Chro.70299
- Lysophospholipase; EC Number: 3.1.1.5; Gene id: Chro.60469
- Phospholipase C; EC Number: 3.1.4.3; Gene id: Chro.40288
- Glycerophosphodiester phosphodiesterase; EC Number: 3.1.4.46; Gene id: Chro.50344
- SEC14; EC Number: none; Gene id: Chro.10145
- SEC14; EC Number: none; Gene id: Chro.30187
- SEC14; EC Number: none; Gene id: Chro.80436
